Organism: Danio rerio
Assembly: Heterodimer

Components:
- mif4gdb (MIF4G domain-containing protein B, UniProt Q5EAQ1)
- slbp (UniProt Q7SXI8)

Evidence: physical interaction evidence used in manual assertion (ECO:0000353); wwpdb:4JHK
References: PMID 29212286, PMID 23804756, PMID 24617759, PMID 18927579

Complex: SLBP-SLIP1 complex
Complex Portal accession: CPX-1305
Also called: SLBP-MIF4GDB complex

As part of the histone translation initiation machinery SLBP-SLIP1 complex binds the 3-prime-stem-loop structure of histone mRNA (hmRNA), facilitates its translation initiation and may also be involved in its processing and nuclear export. Remodels the mRNA ribonucleoprotein complexes (RNPs) from nuclear to cytoplasmic specificity. mif4gd subunit interacts with the eIF4F complex, the cytoplasmic cap-binding complex that binds the 5-prime histone mRNA cap. eIF4F complex binding facilitates the circularisation of hmRNA that is required for its translation. Acts exclusively during G1/S transition when histones are in greatest demand. Both the complex and hmRNA are degraded at the end of S phase when Thr-80 and Thr-81 of slbp are phosphorylated (as shown in human ortholog). Translation of histones during other cell phases cause defects and can be toxic to the cell.

Properties: slbp is probably bound to the stem-loop structure of histone mRNA (hmRNA) throughout its life cycle (via its RNA-binding domain (RBD), IPR029344). hmRNA binding requires slbp phosphorylation, specifically on Thr-195, but maybe other sites, too. It is not clear if mif4gdb already binds slip1 during pre-mRNA processing or only once the mRNA is exported into the cytoplasm. slbp binds mif4gdb via its translation activation region. mif4gdb is essential for translation initiation and dissociates from slbp before mRNA degradation commences. The active complex is probably a dimer as slbp phosphorylation is incompatible with its dimerisation in the heterotetramer. Inactive, unphosphorylated heterotetamers have been observed in human but are contrary to the hypothesis of sequential binding of slbp followed by mif4gdb on hmRNA. Additionally, mif4gdb dimers have been observed and may be required for the mRNA circularisation by binding slbp and eIF4F complex simultaneously via its respective SMB domains.

Gene Ontology: cytoplasm (GO:0005737); histone mRNA stem-loop binding complex (GO:0062073); histone pre-mRNA stem-loop binding (GO:0071207); cap-dependent translational initiation (GO:0002191)